FLT4-IL1B complex
Homo sapiens, CORUM

VEGFR3 (FLT4) forms a functional complex with integrin-beta1in IL-1 beta-stimulated chondrocytes which may contribute to the mechanical activation of VEGFR3 in the cartilage (PMID: 12904969). Treatment with blocking antibody against either VEGFR3 or integrin-beta1 inhibited cell migration (PMID: 11553610).

Synonyms: VEGFR3-IL-1beta complex; VEGFR3-interleukin-1beta complex
Functions: cell surface receptor protein tyrosine kinase signaling pathway; regulation of cell migration; vascular endothelial growth factor receptor signaling pathway; response to interleukin-1
Disease: VEGFR-3 expression is enhanced in chondrocytes of osteoarthritic human cartilage as compared to non-arthritic controls.
Cell line: chondrocytes, stimulated with IL-1beta
Purification: anti bait coimmunoprecipitation
Reference: PMID 12904969

Subunits (2):
- FLT4 (fms related receptor tyrosine kinase 4): Vascular endothelial growth factor receptor 3
- IL1B (interleukin 1 beta): Interleukin-1 beta
